CDK6
Organism: Homo sapiens
Identifier: Q00534
Protein name: Cyclin-dependent kinase 6

Regulation collected from pathway and interaction resources:
1. CCND3 (G1/S-specific cyclin-D3) activates CDK6 [BioGRID, Cui2007, HINT, HPRD, HuRI, IntAct, Lit-BM-17, NetPath, SPIKE, Wang; PMID 8114739, 16096642, 17517622, 29997244, 30217970, 32707033, 33961781, 34591612, 9447971, 11360184, 15232106, 21516116, 25416956, 27107012, 31515488, 32296183, 32814053, 16782892, 23602568, 26186194, 9716181, 10477583, 16713569]
2. CDKN2A (Tumor suppressor ARF) inhibits (majority of sources) or activates CDK6 [BioGRID, DIP, HINT, HPRD, IntAct, Lit-BM-17, SIGNOR, SPIKE, Wang; PMID 11739795, 9751050, 10022865, 10491434, 11556834, 17881001, 17909018, 17955473, 24855949, 32707033, 33961781, 35271311, 9380698, 15232106, 23602568, 26186194, 16161044, 8891723, 16915296, 16713569]
3. CDKN2A (Cyclin-dependent kinase inhibitor 2A) inhibits (majority of sources) or activates CDK6 [BioGRID, DIP, HINT, HPRD, IntAct, Lit-BM-17, SIGNOR, SPIKE, Wang; PMID 11739795, 9751050, 10022865, 10491434, 11556834, 17881001, 17909018, 17955473, 24855949, 32707033, 33961781, 35271311, 9380698, 15232106, 23602568, 26186194, 16161044, 8891723, 16915296, 16713569]
4. CDKN2C (Cyclin-dependent kinase 4 inhibitor C) activates (majority of sources) or inhibits CDK6 [BioGRID, HINT, HPRD, HuRI, IntAct, Lit-BM-17, SIGNOR, SPIKE, Wang; PMID 11124804, 12370184, 10022865, 17353931, 18394558, 25502805, 25910212, 32707033, 33961781, 8001816, 8840966, 25416956, 27107012, 31515488, 32296183, 23602568, 26186194, 8891723, 16915296, 16713569]
5. CCND1 (G1/S-specific cyclin-D1) activates CDK6 [HINT, HPRD, IntAct, Lit-BM-17, SPIKE, Wang; PMID 10580009, 11739795, 12867429, 16096642, 17517622, 19075005, 24855949, 33961781, 34591642, 9447971, 15232106, 11160398, 11360184, 9178893, 16713569]
6. CDK7 (Cyclin-dependent kinase 7) acts on CDK6 [ACSN, Kinexus, PhosphoPoint, PhosphoSite, REACH, Sparser, iPTMnet; PMID 11900249, 12459251, 12648680, 15703371, 16697054, 16782892, 17386261, 17884153, 19667075, 19809470, 19847258, 7533895, 15664993]
7. GSK3B (Glycogen synthase kinase-3 beta) inhibits CDK6 [ACSN, Wang; PMID 10385618, 10486203, 11124803, 11152665, 12459251, 12615961, 12969793, 14536078, 16039586, 16732330, 18167338, 19757160, 20537194]
8. CCNH (Cyclin-H) acts on CDK6 [ACSN, HuRI; PMID 11900249, 12459251, 12648680, 15703371, 16697054, 16782892, 17386261, 17884153, 19667075, 19809470, 19847258, 7533895]
9. CDKN2D (Cyclin-dependent kinase 4 inhibitor D) activates (majority of sources) or inhibits CDK6 [BioGRID, DIP, HINT, HPRD, HuRI, IntAct, Lit-BM-17, SPIKE, Wang; PMID 9751051, 9751050, 10022865, 33961781, 25416956, 27107012, 31515488, 32296183, 23602568, 26186194, 16915296, 16713569]
10. CDC25A (M-phase inducer phosphatase 1) activates CDK6 [ACSN, Cui2007, SIGNOR, Wang; PMID 1075565, 15279786, 17303408, 17568790, 17660363, 18073536, 18590585, 18786381, 7575488, 23429262]
11. CDKN2B (Cyclin-dependent kinase 4 inhibitor B) inhibits CDK6 [Cui2007, HINT, HuRI, IntAct, Lit-BM-17, Wang; PMID 10022865, 23602568, 26578655, 32707033, 33961781, 25416956, 32296183, 26186194]
12. CDKN1B (Cyclin-dependent kinase inhibitor 1B) inhibits CDK6 [HINT, IntAct, Lit-BM-17, Wang; PMID 33961781, 34591612, 25241761, 11360184, 16782892, 18615582, 21439954]
13. CCND2 (G1/S-specific cyclin-D2) activates CDK6 [HINT, NetPath, SPIKE, Wang; PMID 30217970, 33961781, 9447971, 10477583, 16713569, 17517622]
14. CDKN1A (Cyclin-dependent kinase inhibitor 1) inhibits CDK6 [HINT, HPRD, IntAct, Lit-BM-17, SIGNOR, SPIKE, Wang; PMID 33961781, 15232106, 20102411, 7626805, 16713569]
15. PCNA (DNA sliding clamp PCNA) inhibits CDK6 [HINT, HPRD, SPIKE, Wang; PMID 33961781, 9667749, 16713569]
16. PPM1B (Protein phosphatase 1B) acts on CDK6 [DEPOD, HPRD, SPIKE; PMID 10934208, 16713569]
17. RUNX1 (Runt-related transcription factor 1) inhibits CDK6 [HPRD, IntAct, Lit-BM-17, SPIKE, Wang; PMID 17431401, 25241761]
18. CREB1 (Cyclic AMP-responsive element-binding protein 1) activates CDK6 [SPIKE; PMID 20864035]
19. MYC (Myc proto-oncogene protein) activates CDK6 [HINT, Wang; PMID 22094256]
20. PPM1A (Protein phosphatase 1A) acts on CDK6 [DEPOD; PMID 10934208]
21. Signalling regulators without a cited paper, each inhibits CDK6: CCNA2 [Cui2007, Wang]; CDKN1C, TNF [Wang]
22. Signalling regulators without a cited paper, each activates CDK6: CD40, MAX, SMURF1, STAT5A, STAT5B, TP73, TRIM25 [Wang]; DYRK2 [PhosphoNetworks, Wang]
23. MYC (Myc proto-oncogene protein) induces transcription of CDK6 [ExTRI, KEGG, ReMap, RegNetwork, SIGNOR, TRED, TRRUST, DoRothEA confidence A; PMID 12835716, 20682794, 22395148]
24. NANOG (Homeobox protein NANOG) represses transcription of CDK6 [DoRothEA-A, ExTRI, HTRI, HTRIdb, NTNU.Curated, ReMap, TRRUST, DoRothEA confidence A; PMID 17761754, 19139263, 22378194]
25. AR (Androgen receptor) induces transcription of CDK6 [HTRIdb, TRRUST, DoRothEA confidence D; PMID 15790678, 20610535]
26. GLI3 (Transcription activator GLI3) represses transcription of CDK6 [Pavlidis2021; PMID 22465667, 30093555]
27. NFKB1 complex induces transcription of CDK6 [ExTRI, TRRUST; PMID 18504428, 20682794]
28. NFKB1+NFKB2 complex induces transcription of CDK6 [ExTRI, TRRUST; PMID 18504428, 20682794]
29. NFKB1+REL complex induces transcription of CDK6 [ExTRI, TRRUST; PMID 18504428, 20682794]
30. NFKB1+RELA complex induces transcription of CDK6 [ExTRI, TRRUST; PMID 18504428, 20682794]
31. NFKB1+RELB complex induces transcription of CDK6 [ExTRI, TRRUST; PMID 18504428, 20682794]
32. NFKB2 complex induces transcription of CDK6 [ExTRI, TRRUST; PMID 18504428, 20682794]
33. NFKB2+REL complex induces transcription of CDK6 [ExTRI, TRRUST; PMID 18504428, 20682794]
34. NFKB2+RELA complex induces transcription of CDK6 [ExTRI, TRRUST; PMID 18504428, 20682794]
35. NFKB2+RELB complex induces transcription of CDK6 [ExTRI, TRRUST; PMID 18504428, 20682794]
36. REL complex induces transcription of CDK6 [ExTRI, TRRUST; PMID 18504428, 20682794]
37. RELA complex induces transcription of CDK6 [ExTRI, TRRUST; PMID 18504428, 20682794]
38. RELA+RELB complex induces transcription of CDK6 [ExTRI, TRRUST; PMID 18504428, 20682794]
39. RELB complex induces transcription of CDK6 [ExTRI, TRRUST; PMID 18504428, 20682794]
40. REL+RELA complex induces transcription of CDK6 [ExTRI, TRRUST; PMID 18504428, 20682794]
41. REL+RELB complex induces transcription of CDK6 [ExTRI, TRRUST; PMID 18504428, 20682794]
42. RUNX1 (Runt-related transcription factor 1) induces transcription of CDK6 [ExTRI, PAZAR, ReMap, DoRothEA confidence B; PMID 17431401, 20019798]
43. SP1 (Transcription factor Sp1) represses transcription of CDK6 [ExTRI, ReMap, TRRUST, DoRothEA confidence A; PMID 11297539, 12840223]
44. FOXP3 (Forkhead box protein P3) regulates transcription of CDK6 [HTRIdb; PMID 20554955]
45. NFKB2 (Nuclear factor NF-kappa-B p100 subunit) induces transcription of CDK6 [ReMap, TRRUST, DoRothEA confidence A; PMID 18504428]
46. NR3C1 (Glucocorticoid receptor) represses transcription of CDK6 [ARACNe-GTEx, ReMap, TRRUST, DoRothEA confidence A; PMID 9154817]
47. PAX6 (Paired box protein Pax-6) represses transcription of CDK6 [ExTRI, Pavlidis2021; PMID 23622063]
48. RELA (Transcription factor p65) induces transcription of CDK6 [ReMap, TRRUST, DoRothEA confidence A; PMID 18504428]
49. SMAD6 (SMAD family member 6) represses transcription of CDK6 [TFactS; PMID 15254224]
50. TCF3 (Transcription factor E2-alpha) represses transcription of CDK6 [ReMap, TRRUST, DoRothEA confidence A; PMID 21788410]
51. TRIP6 (Thyroid receptor-interacting protein 6) regulates transcription of CDK6 [TRRUST; PMID 24389100]
52. ZNF382 (Zinc finger protein 382) represses transcription of CDK6 [ExTRI, TRRUST, DoRothEA confidence D; PMID 20682794]
53. Transcription factors without a cited paper, each regulates transcription of CDK6: MAX [KEGG, ReMap, DoRothEA confidence B]
54. hsa-miR-34a targets the mRNA of CDK6 [miR2Disease, miRTarBase, miRecords, ncRDeathDB; PMID 17914404, 18406353, 19461653, 19584398, 19773441, 21240262, 23035210, 32161722, 18834855]
55. hsa-miR-124-3p targets the mRNA of CDK6 [miRTarBase; PMID 17308079, 17581274, 18577219, 18607543, 19435910, 19843643, 23404119]
56. hsa-miR-107 targets the mRNA of CDK6 [miRTarBase, miRecords; PMID 19407485, 19688090, 20833636, 21264532, 23220650, 28393193]
57. hsa-miR-29a-3p targets the mRNA of CDK6 [miRTarBase, miRecords, ncRDeathDB; PMID 19850741, 20086245, 22493297, 23245396, 25889078, 21503900]
58. hsa-miR-449 targets the mRNA of CDK6 [miRDeathDB, miRTarBase, ncRDeathDB; PMID 19960022, 19833767, 24810364, 25202363, 25760387]
59. hsa-miR-29b targets the mRNA of CDK6 [miRTarBase, miRecords, ncRDeathDB; PMID 19850741, 20086245, 23591808, 21503900]
60. hsa-miR-145 targets the mRNA of CDK6 [miRTarBase, ncRDeathDB; PMID 24510775, 25762621, 23710609]
61. hsa-miR-195-5p targets the mRNA of CDK6 [miR2Disease, miRTarBase, miRecords, ncRDeathDB; PMID 19441017, 23333942, 22190509]
62. hsa-miR-218 targets the mRNA of CDK6 [miRTarBase, ncRDeathDB; PMID 23212916, 22088371, 23996750]
63. hsa-miR-129 targets the mRNA of CDK6 [miRTarBase, miRecords; PMID 24055727, 20404570]
64. hsa-miR-145-3p targets the mRNA of CDK6 [miRTarBase, ncRDeathDB; PMID 32588730, 23710609]
65. hsa-miR-203a-3p targets the mRNA of CDK6 [miRTarBase; PMID 19843643, 23462723]
66. hsa-miR-21 targets the mRNA of CDK6 [miRTarBase, miRecords; PMID 32355747, 17991735]
67. hsa-miR-218-1-3p targets the mRNA of CDK6 [ncRDeathDB; PMID 22088371, 23996750]
68. hsa-miR-218-2-3p targets the mRNA of CDK6 [ncRDeathDB; PMID 22088371, 23996750]
69. hsa-miR-29c targets the mRNA of CDK6 [miRTarBase, ncRDeathDB; PMID 20086245, 21503900]
70. hsa-miR-34a* targets the mRNA of CDK6 [miRTarBase, ncRDeathDB; PMID 27364974, 23035210]
71. hsa-miR-34b-3p targets the mRNA of CDK6 [miR2Disease, miRTarBase, ncRDeathDB; PMID 18768788, 23155254]
72. hsa-miR-34b;hsa-miR-34b* targets the mRNA of CDK6 [miRTarBase, ncRDeathDB; PMID 19461653, 23155254]
73. hsa-miR-34c-5p targets the mRNA of CDK6 [miRTarBase, ncRDeathDB; PMID 26795575, 23155254]
74. hsa-miR-449b-5p targets the mRNA of CDK6 [miRDeathDB, miRTarBase; PMID 19960022, 19833767]
75. hsa-let-7a targets the mRNA of CDK6 [miR2Disease, miRTarBase; PMID 24383407]
76. hsa-let-7b-5p targets the mRNA of CDK6 [miR2Disease, miRTarBase, miRecords; PMID 17699775]
77. hsa-miR-103a-3p targets the mRNA of CDK6 [miRTarBase; PMID 26160438]
78. hsa-miR-105 targets the mRNA of CDK6 [miRTarBase; PMID 23950948]
79. hsa-miR-125b targets the mRNA of CDK6 [miR2Disease, miRecords; PMID 19948152]
80. hsa-miR-129-3p targets the mRNA of CDK6 [miRTarBase; PMID 24055727]
81. hsa-miR-138-5p targets the mRNA of CDK6 [miRTarBase; PMID 32782509]
82. hsa-miR-16 targets the mRNA of CDK6 [miR2Disease, miRTarBase, miRecords; PMID 18701644]
83. hsa-miR-185 targets the mRNA of CDK6 [miRecords; PMID 19688090]
84. hsa-miR-191 targets the mRNA of CDK6 [miRTarBase; PMID 22683624]
85. hsa-miR-1914 targets the mRNA of CDK6 [miRTarBase; PMID 31590696]
86. hsa-miR-195-3p targets the mRNA of CDK6 [ncRDeathDB; PMID 22190509]
87. hsa-miR-200a-3p targets the mRNA of CDK6 [miRTarBase; PMID 24009066]
88. hsa-miR-206 targets the mRNA of CDK6 [miRTarBase; PMID 33996251]
89. hsa-miR-214 targets the mRNA of CDK6 [miRTarBase; PMID 23929716]
90. hsa-miR-223-3p targets the mRNA of CDK6 [miRTarBase; PMID 31862778]
91. hsa-miR-26a-5p targets the mRNA of CDK6 [miRTarBase; PMID 22210897]
92. hsa-miR-26b-5p targets the mRNA of CDK6 [miRTarBase; PMID 22210897]
93. hsa-miR-30a-3p targets the mRNA of CDK6 [miRTarBase; PMID 16239240]
94. hsa-miR-340-5p targets the mRNA of CDK6 [miRTarBase; PMID 25817794]
95. hsa-miR-34c-3p targets the mRNA of CDK6 [ncRDeathDB; PMID 23155254]
96. hsa-miR-370-3p targets the mRNA of CDK6 [miRTarBase; PMID 33380810]
97. hsa-miR-378a-3p targets the mRNA of CDK6 [miRTarBase; PMID 23333942]
98. hsa-miR-3928-3p targets the mRNA of CDK6 [ncRDeathDB; PMID 24854843]
99. hsa-miR-3928-5p targets the mRNA of CDK6 [ncRDeathDB; PMID 24854843]
100. hsa-miR-424-5p targets the mRNA of CDK6 [miRTarBase; PMID 18701644]
101. hsa-miR-449b-3p targets the mRNA of CDK6 [miRDeathDB; PMID 19960022]
102. hsa-miR-4516 targets the mRNA of CDK6 [ncRDeathDB; PMID 24610393]
103. hsa-miR-491-3p targets the mRNA of CDK6 [miRTarBase; PMID 24747968]
104. hsa-miR-494-3p targets the mRNA of CDK6 [miRTarBase; PMID 21809359]
105. hsa-miR-502-3p targets the mRNA of CDK6 [miRTarBase; PMID 36755807]
106. hsa-miR-506 targets the mRNA of CDK6 [miRTarBase; PMID 24604117]
107. hsa-miR-541-5p targets the mRNA of CDK6 [miRTarBase; PMID 31590696]
108. microRNAs without a cited paper, each targets the mRNA of CDK6: hsa-let-7c-3p, hsa-let-7c-5p, hsa-let-7d, hsa-let-7g [miR2Disease]
109. Small molecules without a cited paper, each acts on CDK6: 104741, 44631912, 46220502, 5330286 [CancerDrugsDB]
110. Dephosphorylation at Tyr24 by CDC25A [SIGNOR; PMID 23429262]
111. Phosphorylation at Tyr24 by CDC25A [SIGNOR; PMID 23429262]
112. Dephosphorylation at Thr177 by PPM1A [DEPOD; PMID 10934208]; PPM1B [DEPOD; PMID 10934208]
113. Phosphorylation at Thr177 by CDK7 [KEA, PhosphoSite, REACH, Sparser; PMID 16782892, 15664993]
114. Binding partners, no direction known: CDK4 [Cui2007, HINT, Wang; PMID 33961781]; CDK6 [HINT, HPRD, NetPath; PMID 11124804, 9751050, 10477583, 17208333]; HSP90AB1 [HINT, IntAct, Lit-BM-17; PMID 33961781, 22939624]

Intercellular roles and location: intracellular, receptor
SIGNOR pathways: Acute Myeloid Leukemia
NetPath pathways: B cell receptor (BCR); Transforming growth factor beta (TGF-beta) receptor; Wnt